beta-funaltrexamine
Rattus norvegicus, Comparative Toxicogenomics Database, MeSH C024524

Interactions in context:
- [beta-funaltrexamine binds to and results in decreased activity of OPRM1 protein] inhibits the reaction [Morphine results in increased abundance of 3,4-Dihydroxyphenylacetic Acid] (PMID 8884884)
- [beta-funaltrexamine binds to and results in decreased activity of OPRM1 protein] inhibits the reaction [Morphine results in increased abundance of Homovanillic Acid] (PMID 8884884)
- [beta-funaltrexamine binds to and results in decreased activity of OPRM1 protein] which results in decreased susceptibility to Morphine (PMID 8884884)
